MIR605 (microRNA 605)
Signalling relations curated in SPIKE. Organism: Homo sapiens.

- Upstream: TP53 activates (+) MIR605 by transcription regulation [Xiao 2011, PMID 21217645]
- Downstream: MIR605 inhibits (-) SEC24D. real time PCR [Lee 2009, PMID 19336450]
- Downstream: MIR605 inhibits (-) MDM2 by mrna stability [Xiao 2011, PMID 21217645]